References for The Ca2+:H+ Antiporter-2 (CaCA2) Family (TC 2.A.106)

Colinet, A.S., L. Thines, A. Deschamps, G. Flémal, D. Demaegd, and P. Morsomme. (2017). Acidic and uncharged polar residues in the consensus motifs of the yeast Ca2+ transporter Gdt1p are required for calcium transport. Cell Microbiol. [Epub: Ahead of Print]
Demaegd, D., F. Foulquier, A.S. Colinet, L. Gremillon, D. Legrand, P. Mariot, E. Peiter, E. Van Schaftingen, G. Matthijs, and P. Morsomme. (2013). Newly characterized Golgi-localized family of proteins is involved in calcium and pH homeostasis in yeast and human cells. Proc. Natl. Acad. Sci. USA 110: 6859-6864.
Deutschbauer, A., M.N. Price, K.M. Wetmore, W. Shao, J.K. Baumohl, Z. Xu, M. Nguyen, R. Tamse, R.W. Davis, and A.P. Arkin. (2011). Evidence-based annotation of gene function in Shewanella oneidensis MR-1 using genome-wide fitness profiling across 121 conditions. PLoS Genet 7: e1002385.
Dulary, E., S. Potelle, D. Legrand, and F. Foulquier. (2017). TMEM165 deficiencies in Congenital Disorders of Glycosylation type II (CDG-II): Clues and evidences for roles of the protein in Golgi functions and ion homeostasis. Tissue Cell 49: 150-156.
Foulquier, F., M. Amyere, J. Jaeken, R. Zeevaert, E. Schollen, V. Race, R. Bammens, W. Morelle, C. Rosnoblet, D. Legrand, D. Demaegd, N. Buist, D. Cheillan, N. Guffon, P. Morsomme, W. Annaert, H.H. Freeze, E. Van Schaftingen, M. Vikkula, and G. Matthijs. (2012). TMEM165 deficiency causes a congenital disorder of glycosylation. Am J Hum Genet 91: 15-26.
Hoecker, N., D. Leister, and A. Schneider. (2017). Plants contain small families of UPF0016 proteins including the PHOTOSYNTHESIS AFFECTED MUTANT71 transporter. Plant Signal Behav 0. [Epub: Ahead of Print]
Jankauskas, S.S., F. Varzideh, U. Kansakar, G. Al Tibi, E. Densu Agyapong, J. Gambardella, and G. Santulli. (2024). Insights into molecular and cellular functions of the Golgi calcium/manganese-proton antiporter TMEM165. J. Biol. Chem. 300: 107567.
Lee, J.S., M.Y. Kim, E.R. Park, Y.N. Shen, J.Y. Jeon, E.H. Cho, S.H. Park, C.J. Han, D.W. Choi, J.J. Jang, K.S. Suh, J. Hong, S.B. Kim, and K.H. Lee. (2018). TMEM165, a Golgi transmembrane protein, is a novel marker for hepatocellular carcinoma and its depletion impairs invasion activity. Oncol Rep 40: 1297-1306.
Legrand, D., M. Herbaut, Z. Durin, G. Brysbaert, M. Bardor, M.F. Lensink, and F. Foulquier. (2023). New insights into the pathogenicity of TMEM165 variants using structural modeling based on AlphaFold 2 predictions. Comput Struct Biotechnol J 21: 3424-3436.
Schneider, A., I. Steinberger, A. Herdean, C. Gandini, M. Eisenhut, S. Kurz, A. Morper, N. Hoecker, T. Rühle, M. Labs, U.I. Flügge, S. Geimer, S.B. Schmidt, S. Husted, A.P. Weber, C. Spetea, and D. Leister. (2016). The Evolutionarily Conserved Protein PHOTOSYNTHESIS AFFECTED MUTANT71 Is Required for Efficient Manganese Uptake at the Thylakoid Membrane in Arabidopsis. Plant Cell 28: 892-910.
Snyder, N.A., M.V. Palmer, T.A. Reinhardt, and K.W. Cunningham. (2019). Milk biosynthesis requires the Golgi cation exchanger TMEM165. J. Biol. Chem. 294: 3181-3191.
Stribny, J., L. Thines, A. Deschamps, P. Goffin, and P. Morsomme. (2020). The human Golgi protein TMEM165 transports calcium and manganese in yeast and bacterial cells. J. Biol. Chem. 295: 3865-3874.
Thines, L., A. Deschamps, P. Sengottaiyan, O. Savel, J. Stribny, and P. Morsomme. (2018). The yeast protein Gdt1p transports Mn ions and thereby regulates manganese homeostasis in the Golgi. J. Biol. Chem. [Epub: Ahead of Print]
Wang, C., W. Xu, H. Jin, T. Zhang, J. Lai, X. Zhou, S. Zhang, S. Liu, X. Duan, H. Wang, C. Peng, and C. Yang. (2016). A Putative Chloroplast-Localized Ca2+/H+ Antiporter CCHA1 Is Involved in Calcium and pH Homeostasis and Required for PSII Function in Arabidopsis. Mol Plant 9: 1183-1196.
Zhang, Y., S. Newstead, and P. Sarkies. (2025). Predicting substrates for orphan solute carrier proteins using multi-omics datasets. BMC Genomics 26: 130.